Pathway figure: Toll signaling integrates DAMPs and PAMPs
Paper: Damage signals in the insect immune response. Robert Krautz, et al. Front Plant Sci. 2014;5:342. PMC4093659, F2

Caption: Toll signaling integrates DAMPs and PAMPs. At least four different extracellular pathways activate Spätzle proteolytically. The first comprises a cascade of serine proteases, which defines dorso-ventral polarity in the developing egg. Gastrulation defective (GD), Snake (SNK), and Easter (Ea) induce the hydrolytic cleavage of Spätzle on the ventral side of the embryo. DAMPs can be sensed by Persephone (Psh) as shown for a model with defects in apoptosis. The proteolytic cleavage of Psh by the fungal protease PR1 renders it active as well. The pattern recognition receptor GNBP3 (Gram negative bacteria binding protein 3) senses β-1,3 glucan-stretches from fungal cell walls parallel to PAMPs. The Toll pathway is also required for resistance toward Gram-positive bacteria due to the recognition of polymeric Lys-type PGN by PGRP-SA, PGRP-SD, and GNBP1. Whereas the downstream signaling of the Toll-activating pattern recognition receptors (PRRs) converge on the modular serine protease (ModSP), the Persephone-mediated Damage-signal will be integrated by the secreted Sphinx1/2-, Spheroide- and Spirit-serine proteases, resulting in the activation of the Spätzle-activating enzyme (SPE). In contrast to the extracellular multistep activation cascade of the Toll-pathway, the stimulation of Imd-signaling is achieved by direct binding of PGN to receptor dimers. PGRP-LE, PGRP-LF, PGRP-SC1a/b, PGRP-SC2, and PGRP-LB all share regulatory functions. Similar to Psh-activation by PR1-hydrolysis, PGRP-LC can be activated after cleavage by Der p 1 [modified after (; )].
